hugan qingzhi
Homo sapiens, Comparative Toxicogenomics Database, MeSH C000594496

Interactions in context:
- [hugan qingzhi co-treated with Fatty Acids, Nonesterified] results in increased expression of ACOX1 protein (PMID 24735863)
- hugan qingzhi inhibits the reaction [Fatty Acids, Nonesterified results in decreased expression of ACOX1 mRNA] (PMID 24735863)
- hugan qingzhi inhibits the reaction [Fatty Acids, Nonesterified results in decreased expression of ACOX1 protein] (PMID 24735863)
- hugan qingzhi promotes the reaction [Fatty Acids, Nonesterified results in increased expression of ACOX1 mRNA] (PMID 24735863)
- hugan qingzhi inhibits the reaction [Fatty Acids, Nonesterified results in decreased expression of ADIPOQ protein] (PMID 24735863)
- hugan qingzhi inhibits the reaction [Fatty Acids, Nonesterified results in decreased expression of CPT1A protein] (PMID 24735863)
- hugan qingzhi promotes the reaction [Fatty Acids, Nonesterified results in increased expression of CPT1A mRNA] (PMID 24735863)
- [hugan qingzhi co-treated with Fatty Acids, Nonesterified] results in increased expression of PPARA mRNA (PMID 24735863)
- hugan qingzhi inhibits the reaction [Fatty Acids, Nonesterified results in decreased expression of PPARA mRNA] (PMID 24735863)
- hugan qingzhi inhibits the reaction [Fatty Acids, Nonesterified results in decreased expression of PPARA protein] (PMID 24735863)
- hugan qingzhi inhibits the reaction [Fatty Acids, Nonesterified results in increased expression of SREBF1 mRNA] (PMID 24735863)
- hugan qingzhi inhibits the reaction [Fatty Acids, Nonesterified results in increased expression of SREBF1 protein] (PMID 24735863)

Effects on cell and tissue processes:
- hugan qingzhi inhibits the reaction [Fatty Acids, Nonesterified results in decreased cell redox homeostasis], in Hepatocytes, Cell Line (PMID 24735863)
- hugan qingzhi inhibits the reaction [Fatty Acids, Nonesterified results in decreased cell redox homeostasis], in Hep G2 Cells (PMID 24735863)
- hugan qingzhi inhibits the reaction [[Fatty Acids, Nonesterified results in decreased cell redox homeostasis] which results in decreased abundance of Antioxidants], in Hepatocytes, Cell Line (PMID 24735863)
- hugan qingzhi inhibits the reaction [[Fatty Acids, Nonesterified results in decreased cell redox homeostasis] which results in decreased abundance of Antioxidants], in Hep G2 Cells (PMID 24735863)
- hugan qingzhi inhibits the reaction [Fatty Acids, Nonesterified affects glutathione metabolic process], in Hepatocytes, Cell Line (PMID 24735863)
- hugan qingzhi inhibits the reaction [Fatty Acids, Nonesterified affects glutathione metabolic process], in Hep G2 Cells (PMID 24735863)
- hugan qingzhi inhibits the reaction [[Fatty Acids, Nonesterified affects glutathione metabolic process] which results in decreased abundance of Glutathione], in Hepatocytes, Cell Line (PMID 24735863)
- hugan qingzhi inhibits the reaction [[Fatty Acids, Nonesterified affects glutathione metabolic process] which results in decreased abundance of Glutathione], in Hep G2 Cells (PMID 24735863)
- hugan qingzhi inhibits the reaction [Fatty Acids, Nonesterified results in increased lipid oxidation], in Hepatocytes, Cell Line (PMID 24735863)
- hugan qingzhi inhibits the reaction [Fatty Acids, Nonesterified results in increased lipid oxidation], in Hep G2 Cells (PMID 24735863)
- hugan qingzhi inhibits the reaction [[Fatty Acids, Nonesterified results in increased lipid oxidation] which results in increased abundance of Malondialdehyde], in Hepatocytes, Cell Line (PMID 24735863)
- hugan qingzhi inhibits the reaction [[Fatty Acids, Nonesterified results in increased lipid oxidation] which results in increased abundance of Malondialdehyde], in Hep G2 Cells (PMID 24735863)
- hugan qingzhi inhibits the reaction [Fatty Acids, Nonesterified results in increased positive regulation of cell death], in Hepatocytes, Cell Line (PMID 24735863)
- hugan qingzhi inhibits the reaction [Fatty Acids, Nonesterified results in increased positive regulation of cell death], in Hep G2 Cells (PMID 24735863)
- hugan qingzhi inhibits the reaction [Fatty Acids, Nonesterified inhibits the reaction [Adenosine Monophosphate results in increased positive regulation of protein serine/threonine kinase activity]], in Hepatocytes, Cell Line (PMID 24735863)
- hugan qingzhi promotes the reaction [Fatty Acids, Nonesterified promotes the reaction [Adenosine Monophosphate results in increased positive regulation of protein serine/threonine kinase activity]], in Hep G2 Cells (PMID 24735863)
- hugan qingzhi inhibits the reaction [Fatty Acids, Nonesterified results in decreased positive regulation of superoxide dismutase activity], in Hepatocytes, Cell Line (PMID 24735863)
- hugan qingzhi inhibits the reaction [Fatty Acids, Nonesterified results in decreased positive regulation of superoxide dismutase activity], in Hep G2 Cells (PMID 24735863)
- hugan qingzhi inhibits the reaction [Fatty Acids, Nonesterified results in increased sequestering of triglyceride], in Hepatocytes, Cell Line (PMID 24735863)
- hugan qingzhi inhibits the reaction [Fatty Acids, Nonesterified results in increased sequestering of triglyceride], in Hep G2 Cells (PMID 24735863)
